The Endoplasmic Reticulum/Golgi ATP/ADP or AMP Antiport Transporters (ATP-T) Family (TC 9.C.5)

Transporter Classification Database family. Class 9: Incompletely Characterized Transport Systems; subclass 9.C: Functionally characterized transporters lacking identified sequences.

Eukaryotes possess intracellular ATP carriers that allow ATP-dependent protein folding and degradation in the lumen of the ER and golgi appartatus. ATP is transported with micromolar affinity in exchange for ADP or AMP.